N-hydroxy-L-hexahomomethionine + reduced [NADPH--hemoprotein reductase] + O2 = N,N-dihydroxy-L-hexahomomethionine + oxidized [NADPH--hemoprotein reductase] + H2O + H(+)
Rhea reaction RHEA:25751

Participants:
- N-hydroxy-L-hexahomomethionine [N-hydroxy-L-hexahomomethioninate]: CHEBI:134672; formula C11H22NO3S, charge -1; SMILES CSCCCCCCCC[C@H](NO)C(=O)[O-]
- reduced [NADPH--hemoprotein reductase]: GENERIC:11964; reactive part FMNH2 (CHEBI:57618)
- O2 [dioxygen]: CHEBI:15379; formula O2, charge 0; SMILES O=O
- N,N-dihydroxy-L-hexahomomethionine [N,N-dihydroxy-L-hexahomomethioninate]: CHEBI:134673; formula C11H22NO4S, charge -1; SMILES CSCCCCCCCC[C@@H](C(=O)[O-])N(O)O
- oxidized [NADPH--hemoprotein reductase]: GENERIC:11965; reactive part FMN (CHEBI:58210)
- H2O [water]: CHEBI:15377; formula H2O, charge 0; SMILES O
- H(+) [hydron]: CHEBI:15378; formula H, charge 1; SMILES [H+]
Reaction SMILES (left to right): CSCCCCCCCC[C@H](NO)C(=O)[O-].CC1=C(C)C=C2C(=C1)NC1=C(NC(=O)NC1=O)N2C[C@H](O)[C@H](O)[C@H](O)COP(=O)([O-])[O-].O=O>>CSCCCCCCCC[C@@H](C(=O)[O-])N(O)O.CC1=C(C)C=C2C(=C1)/N=C1/C(=O)[N-]C(=O)N=C1N2C[C@H](O)[C@H](O)[C@H](O)COP(=O)([O-])[O-].[H]O[H].[H+]
Status: approved, chemically balanced.
Cross-references: MetaCyc RXN-12990
Comment: RHEA:25751 part of RHEA:33295
Specific form of: an L-N-hydroxypolyhomomethionine + reduced [NADPH--hemoprotein reductase] + O2 = an L-N,N-dihydroxypolyhomomethionine + oxidized [NADPH--hemoprotein reductase] + H2O + H(+) (RHEA:51976)

Literature: PMID:12609033, PMID:11133994
